A KEGG ortholog group

## Functional classification
* KEGG Orthology (KO) > Not Included in Pathway or Brite > Unclassified: metabolism > Enzymes with EC numbers

Name of this ortholog: nodulation protein F
KEGG ortholog K14661
Symbol: nodF
EC: 2.3.1.-

## Cross-references
* COG: COG0236

## References
* Geiger O et al. Isolation of the Rhizobium leguminosarum NodF nodulation protein: NodF carries a 4'-phosphopantetheine prosthetic group. J Bacteriol 173:2872-8 (1991) PMID:2019559
